Regulated entity: GK
Type: protein
Organism: Homo sapiens
Identifier: P32189
Protein name: Glycerol kinase

Curated causal relations that act on it:
1. HNF4A (Hepatocyte nuclear factor 4-alpha) increases the expression of GK by transcriptional regulation (indirect).
  Evidence (PMID 18805788; Homo sapiens): In the gk gene regulation, foxo1 represses hnf-4-potentiated transcription of the gene, whereas it synergizes with hnf-4 in activating the g6pase gene transcription
2. FOXO (protein family: FOXO6, FOXO3, FOXO4, FOXO1) represses the expression of GK by transcriptional regulation (indirect).
  Evidence (PMID 18805788; Homo sapiens): In the gk gene regulation, foxo1 represses hnf-4-potentiated transcription of the gene, whereas it synergizes with hnf-4 in activating the g6pase gene transcription foxo1 localizes to the nucleus, where it represses hnf-4-dependent activity of the gk promoter as a corepressor.
3. FOXO1 (Forkhead box protein O1) represses the expression of GK by transcriptional regulation (indirect).
  Evidence (PMID 18805788; Homo sapiens): In the gk gene regulation, foxo1 represses hnf-4-potentiated transcription of the gene, whereas it synergizes with hnf-4 in activating the g6pase gene transcription foxo1 localizes to the nucleus, where it represses hnf-4-dependent activity of the gk promoter as a corepressor.